MT-RNR2: pathway-derived functional interactions
Reactome functional interaction network. Organism: Homo sapiens.

MT-RNR2 is acted on by [catalysis, shared input] CYSLTR1, CYSLTR2.
MT-RNR2 is functionally linked, without direction, to [same complex, shared input] FPR2, FPR3, GNA11, GNA14, GNA15, GNAI1, GNAI2, GNAI3, GNAQ, GNAT3, GNB1, GNG2.
MT-RNR2 is inhibited by (-) [inhibition] GPSM1, GPSM3.